Occurrence, renal ischemia leads to Increase, Oxidative Stress
Key event relationship 3265, AOP-Wiki
Upstream event: Occurrence, renal ischemia
Downstream event: Increase, Oxidative Stress

Part of:
- Cyclooxygenase 1 (COX1) inhibition leading to renal failure and mortality (AOP 177)